RGS2 (Homo sapiens): relations recorded in Comparative Toxicogenomics Database
Gene-to-gene relations here were derived automatically, often by joining two papers through a shared chemical. They need not mean that one gene acts on the other.

RGS2 controls expression of AHSA2P [PMID 34170685]; ARHGEF7 [PMID 34170685]; BAG3 [PMID 34170685]; BMP2K [PMID 34170685]; CLU [PMID 34170685]; CREM [PMID 34170685]; CSRP2 [PMID 34170685]; DNAJA1 [PMID 34170685]; DNAJB1 [PMID 34170685]; DNAJB4 [PMID 34170685]; DNAJB6 [PMID 34170685]; DYRK2 [PMID 34170685]; FXR1 [PMID 34170685]; HES1 [PMID 34170685]; HOXC8 [PMID 34170685]; HSPA1A [PMID 34170685]; HSPA6 [PMID 34170685]; HSPB1 [PMID 34170685]; HSPH1 [PMID 34170685]; IER5 [PMID 34170685]; IER5L [PMID 34170685]; MEX3A [PMID 34170685]; MRPL18 [PMID 34170685]; NAALAD2 [PMID 34170685]; PARD6G-AS1 [PMID 34170685].
RGS2 controls expression of RAPH1 [PMID 34170685]; RP9P [PMID 34170685]; SERPINH1 [PMID 34170685]; SLC7A11 [PMID 34170685]; SNAP23 [PMID 34170685]; SNX3 [PMID 34170685]; TGIF1 [PMID 34170685]; THSD7A [PMID 34170685]; TMEM107 [PMID 34170685]; TRIM8 [PMID 34170685]; UBB [PMID 34170685]; USPL1 [PMID 34170685]; ZC3HAV1 [PMID 34170685]; ZFAND2A [PMID 34170685]; ZFP36L2 [PMID 34170685].
RGS2 has its expression controlled by CGA; HOXB13 [PMID 31878059]; HSF1; IL1RL1 [PMID 32777237].
RGS2 is affected by (-)-epigallocatechin 3-gallate [PMID 22079256]; (R,S)-Scoulerine [PMID 34170685]; 1-chloro-2,4-dinitrobenzene [PMID 20146380]; 1-naphthyl isothiocyanate [PMID 34170685]; 15-deoxy-delta(12,14)-prostaglandin J2 [PMID 34170685]; 17beta-estradiol [PMID 17404688, 20106945, 20660070]; 17beta-hydroxy-17-methylestra-4,9,11-trien-3-one [PMID 34170685]; 17beta-hydroxy-5alpha-androstan-3-one [PMID 29581250]; 2,3,7,8-tetrachlorodibenzodioxine [PMID 15652763, 16443690, 17101203, 19770486, 22298810, 25270620 and 2 more]; 4-hydroxyphenyl retinamide [PMID 34170685]; 5-aza-2'-deoxycytidine [PMID 16367923, 17330099]; 5-azacytidine [PMID 34170685]; 5-fluorouracil [PMID 16510598]; 6-propyl-2-thiouracil [PMID 34170685]; Arsenic Trioxide [PMID 12852829, 20458559, 21461292, 24356939, 25258189, 34170685]; Bardoxolone methyl [PMID 34170685]; Butylbenzyl phthalate [PMID 37552060]; CGP 52608 [PMID 28238834]; Copper [PMID 24690739]; Delta(9)-tetrahydrocannabinol [PMID 29691375, 34436576]; Enterolactone [PMID 19167446]; FREE Fe [PMID 20368581]; Galactose [PMID 34170685]; Glucose [PMID 34170685]; Iron [PMID 20368581].
RGS2 is affected by L-serine [PMID 34170685]; Lithium [PMID 21092101]; Manganese [PMID 17175027]; Mercury [PMID 9551088, 17244614]; N-acetyl-L-cysteine [PMID 10403520]; N-benzyloxycarbonyl-L-leucyl-L-leucyl-L-leucinal [PMID 11893605]; PHOSPHOCHOLINE [PMID 34170685]; PLX-4720 [PMID 34170685]; Phenoxybenzamine [PMID 34170685]; Piplartine [PMID 34170685]; Resveratrol [PMID 34170685]; Securinine [PMID 34170685]; Shikonin [PMID 34170685]; Silver [PMID 16460681, 17244614, 26014281, 27131904, 28959546]; Siomycin A [PMID 34170685]; Sodium salicylate [PMID 10328874]; Vitamin E [PMID 19244175]; Zinc deficiency [PMID 16460681, 17244614, 18356318, 18593933]; acetate ester [PMID 34170685]; acetylsalicylic acid [PMID 10328874]; acrolein [PMID 34170685]; acrylamide [PMID 32763439]; aflatoxin B1 [PMID 20106945, 22100608, 33354967]; albendazole [PMID 34170685]; all-trans-retinoic acid [PMID 23724009, 33167477].
RGS2 is affected by allyl alcohol [PMID 34170685]; alvespimycin [PMID 34170685]; amphotericin B [PMID 28534445]; antimycin A [PMID 33512557]; apratoxin A [PMID 34170685]; azathioprine [PMID 34170685]; benzo[a]pyrene [PMID 19770486, 20624995, 21569818, 21715664, 22228805, 27901495 and 3 more]; bis(2-chloroethyl) sulfide [PMID 25102026]; bis(2-ethylhexyl) phthalate [PMID 37552060]; bisphenol A [PMID 27685785, 30816183, 32528016]; bortezomib [PMID 31540997]; butanal [PMID 26079696]; cadmium atom [PMID 9551088, 16282982, 16460681, 17244614, 21120746, 24284285]; cadmium dichloride [PMID 10403520]; cadmium sulfate [PMID 16460681, 17244614, 21783983]; carbamazepine [PMID 34170685]; ceftazidime pentahydrate [PMID 34170685]; celastrol [PMID 34170685]; chelidonine [PMID 34170685]; chloropicrin [PMID 26352163]; chlorphenamine [PMID 34170685]; cholesterol [PMID 30545937]; chromium(6+) [PMID 30690063]; cisplatin [PMID 21603599, 27392435, 27594783, 33545341, 34170685]; clotrimazole [PMID 34170685].
RGS2 is affected by cobalt dichloride [PMID 19320972, 19376846]; copper(II) sulfate [PMID 19549813]; coumestrol [PMID 19167446]; crocidolite asbestos [PMID 18687144]; cycloheximide [PMID 34170685]; cyclosporin A [PMID 25224403, 25562108, 27989131]; cyproheptadine [PMID 34170685]; dactolisib [PMID 34170685]; dexamethasone [PMID 34170685]; diazinon [PMID 34170685]; dibutyl phthalate [PMID 37552060]; diclofenac [PMID 34170685]; dieldrin [PMID 31068361]; diethyl phthalate [PMID 37552060]; diethylstilbestrol [PMID 34170685]; diisobutyl phthalate [PMID 37552060]; diisononyl phthalate [PMID 37552060]; diltiazem [PMID 34170685]; disodium selenite [PMID 24383545]; disulfiram [PMID 24690739]; diuron [PMID 35967413]; doxorubicin [PMID 30031762]; ebselen [PMID 34170685]; elesclomol [PMID 34170685]; enzalutamide [PMID 29581250].
RGS2 is affected by epoxomicin [PMID 34170685]; etacrynic acid [PMID 34170685]; ethyl methanesulfonate [PMID 23649840, 34170685]; fenbendazole [PMID 34170685]; formaldehyde [PMID 20655997, 23416264, 34170685]; fotemustine [PMID 34170685]; furosemide [PMID 34170685]; gemcitabine [PMID 17039268]; geneticin [PMID 34170685]; hemin [PMID 34170685]; hexachlorocyclohexane [PMID 24356939]; hydrogen peroxide [PMID 20044591, 34170685]; ibuprofen [PMID 10328874]; imipramine [PMID 34170685]; indole-3-methanol [PMID 34170685]; indometacin [PMID 10701834, 12065054, 14706622]; lactacystin [PMID 11893605]; manganese(II) chloride [PMID 17175027]; melphalan [PMID 22363485]; menadione [PMID 34170685]; mercury dichloride [PMID 17244614]; mesalamine [PMID 34170685]; methotrexate [PMID 17400583]; methyl methanesulfonate [PMID 23649840, 34170685]; methylisothiazolinone [PMID 31629900].
RGS2 is affected by methylmercury chloride [PMID 28001369, 31878059]; methylparaben [PMID 31745603]; mometasone furoate [PMID 34170685]; monohexyl phthalate [PMID 34170685]; mycophenolic acid [PMID 24356939]; naphthoquinone [PMID 23811387]; nifedipine [PMID 34170685]; nimesulide [PMID 34170685]; nitrofurantoin [PMID 34170685]; ochratoxin A [PMID 24356939]; ouabain [PMID 28795476]; oxaprozin [PMID 34170685]; oxyphenbutazone [PMID 34170685]; papaverine [PMID 34170685]; paracetamol [PMID 21420995]; paraquat [PMID 34097952]; parthenolide [PMID 34170685]; pentanal [PMID 26079696]; pevonedistat [PMID 34170685]; phenprocoumon [PMID 34170685]; piperidones [PMID 34170685]; poly(ethylene glycol) [PMID 24888373]; potassium chromate [PMID 22079256, 22714537]; progesterone [PMID 17404688, 18070364, 20660070, 22238285]; promegestone [PMID 34170685].
RGS2 is affected by promethazine [PMID 34170685]; pyridine [PMID 34170685]; quercetin [PMID 21632981]; rigosertib [PMID 22351695]; rivastigmine [PMID 19218096]; rotenone [PMID 28374803, 33512557]; senecionine [PMID 34170685]; silicon dioxide [PMID 25895662]; silver molecular entity [PMID 34170685]; silver(1+) nitrate [PMID 16460681, 17244614, 34170685]; simvastatin [PMID 17428261]; sirolimus [PMID 34170685]; sodium arsenite [PMID 15327774, 16014739, 16447264, 22714537, 25266719, 34032870 and 1 more]; sphingosine 1-phosphate [PMID 34170685]; sulforaphane [PMID 31838189, 34170685]; sulindac [PMID 10328874]; tanespimycin [PMID 34170685]; temozolomide [PMID 31758290]; teriflunomide [PMID 34170685]; tert-butyl hydroperoxide [PMID 15336504]; testosterone [PMID 33359661]; tetrathiomolybdate(2-) [PMID 37290678]; thapsigargin [PMID 29453283]; thiazoles [PMID 34170685]; thiopental [PMID 18218830].
RGS2 is affected by torcetrapib [PMID 23228038]; trichostatin A [PMID 24935251, 28542535, 34170685]; urethane [PMID 28818685]; valproic acid [PMID 24935251, 25979313, 29154799]; vanadyl sulfate [PMID 16330358]; vorinostat [PMID 17330099]; withaferin A [PMID 34170685]; zinc oxide [PMID 34170685]; zinc sulfate [PMID 16460681, 17244614].
RGS2 is in a complex with RORA.